# nicotinate N-methyltransferase
EC 2.1.1.7
Class: Transferases > Transferring one-carbon groups > Methyltransferases
Systematic name: S-adenosyl-L-methionine:nicotinate N-methyltransferase
Also called: furanocoumarin 8-methyltransferase; furanocoumarin 8-O-methyltransferase

Reaction
* S-adenosyl-L-methionine + nicotinate = S-adenosyl-L-homocysteine + N-methylnicotinate

Reactions in KEGG
* S-Adenosyl-L-methionine + Nicotinate <=> S-Adenosyl-L-homocysteine + N-Methylnicotinate (R01721)

Substrates
* S-adenosyl-L-methionine; nicotinate

Products
* S-adenosyl-L-homocysteine; N-methylnicotinate

Pathways
* Tropane, piperidine and pyridine alkaloid biosynthesis (map00960)

Orthologs
* nicotinate N-methyltransferase (NANMT, K28670): Arabidopsis AT3G53140

History
* EC 2.1.1.7 created 1965

References
* JOSHI JG and HANDLER P. Biosynthesis of trigonelline. J Biol Chem 235:2981-3 (1960) PMID:13790768
